STAG2 (stromal antigen 2)
Signalling relations curated in SPIKE. Organism: Homo sapiens.

Member of: SCC3 (family); Cohesin (myotic) (complex); Cohesin (complex); Cohesin Complex (complex)
Upstream: PLK1 activates (+) STAG2 by phosphorylation [Onn 2008, PMID 18616427]
Upstream: ATR regulates (effect not stated) STAG2 by phosphorylation. QIN [Mu 2007, PMID 17478428]
Interacts with: SMC3 (Y2H) [PMID 17145710, 17962804]; BCL2L11 (IP) [PMID 15855230]; SMC1A (Y2H) [PMID 17145710]; RAD21 (Y2H) [PMID 17145710]; WAPL (Y2H) [PMID 17145710]; PDS5A (IP) [PMID 15855230]; PDS5B (IP) [PMID 15855230]